Caption: Metabolic reactions in C. jejuni containing select amino acid transport and catabolic pathways. A simplified schematic of the C. jejuni amino acid transport and catabolic pathways whose expression was affected by the acetogenesis pathway as presented in this work is shown. Amino acids in red indicate the amino acids that are preferred by C. jejuni for optimal in vivo or in vitro growth. Proteins in boxes are those required for the associated processes. Proteins in green are shown in this work or have been previously shown to be required for commensal colonization of the avian intestinal tract or infection of the murine intestinal tract. The acetogenesis pathway of C. jejuni is shown on tan background.
Paper: Microbiota-Derived Short-Chain Fatty Acids Modulate Expression of Campylobacter jejuni Determinants Required for Commensalism and Virulence. Paul M. Luethy, et al. mBio. 2017 May-Jun;8(3):e00407-17. PMC5424204, F1
Pathway figure: Metabolic reactions in C. jejuni containing select amino acid transport and catabolic pathways
